ribosomal protein uL3 N5-glutamine methyltransferase
EC 2.1.1.298
Class: Transferases > Transferring one-carbon groups > Methyltransferases
Systematic name: S-adenosyl-L-methionine:[ribosomal protein uL3]-L-glutamine (N5-glutamine)-methyltransferase
Also called: YfcB; PrmB

Reaction
* S-adenosyl-L-methionine + [ribosomal protein uL3]-L-glutamine = S-adenosyl-L-homocysteine + [ribosomal protein uL3]-N5-methyl-L-glutamine

Reactions in KEGG
* Protein glutamine + S-Adenosyl-L-methionine <=> Protein N5-methyl-L-glutamine + S-Adenosyl-L-homocysteine (R10806)

Substrates
* S-adenosyl-L-methionine; [ribosomal protein uL3]-L-glutamine

Products
* S-adenosyl-L-homocysteine; [ribosomal protein uL3]-N5-methyl-L-glutamine

Comment
* Modifies the glutamine residue in the glycylglycylglutamine (GGQ) motif of ribosomal protein uL3 (Gln150 in the protein from the bacterium Escherichia coli). The enzyme does not act on peptide chain release factor 1 or 2.

Orthologs
* ribosomal protein L3 glutamine methyltransferase (prmB, K07320): E. coli prmB

History
* EC 2.1.1.298 created 2014, modified 2023

References
* Heurgue-Hamard V et al. The hemK gene in Escherichia coli encodes the N(5)-glutamine methyltransferase that modifies peptide release factors. EMBO J 21:769-78 (2002) PMID:11847124
